manganese chloride (part 1 of 21)
Homo sapiens, Comparative Toxicogenomics Database, MeSH C025340

Manganese chloride results in increased expression of mRNA:
- ABCA9, ABI2, ADM, ANGPTL4, AP3B2, APOL1, APOL2, ARHGEF4, CALCOCO2, CCL7, CD48, CD8B, CEBPD, CELSR1, CNOT6L, CR1, CXCL14, CXCL2, CXCL3, CXCL6, DACH2, DPP4, DSPP, EML2, EREG, ERICH1, FLCN, FOXP2, FXYD2, GABRG2, GAL, GDAP2, GDF15, HEPH, HIF1A, HLA-DRB4, ID2, IL12A, IL7, ITGA3, ITGB5, KCNIP3, KCNJ3, KLF4, LCE2B, LMAN2, MBP, MCHR1, ME3, MIA, MYCNOS, MYOM1, MYT1L, NAMPT, NFIB, NRG2, NRP1, OLFM1, PAPPA, PCDH7, PCDHA6, PDK1, PGF, PLCE1, POU1F1, PRKD1, PTGS2, PTX3, RGS2, RGS6, RNF145, S100A6, SCN3B, SFTPB, SFXN5, SIRT2, SIX3, SLC11A2, SLC16A3, SLC2A13, SLC38A10, SMIM14, SULT1C2, TBX18, TCIM, TFAP2B, TNFRSF25, TNRC6A, TPCN1, TRPM1, TRPM4, TSGA10, TSHZ2, VEGFA, ZFP41, ZNF224 (PMID 17175027)
- FGF20, MIR134, MIR320A, MIR95, MIRLET7B, MIRLET7E, SNCA (PMID 28986288)
- CXCL8, IL6 (PMID 19815061)
- HDAC3, HDAC4 (PMID 29155171)
- ACTB (PMID 20452446)
- CXCL10 (PMID 27427241)
- HMGB1 (PMID 30578841)
- NOS2 (PMID 28856835)
- SOD2 (PMID 10328827)

Manganese chloride results in decreased expression of mRNA:
- ABCA5, AKAP7, ARHGDIA, ATF6, ATM, ATP8A1, BUB1, CCNB2, CDKN2C, CDKN3, CEP128, CKS2, CNOT2, COL12A1, CPM, CTNNA1, CTNNB1, DAZ2, DNAH14, DNPH1, DR1, ELF1, ERCC6L, EXOC6, EYA4, FANCF, FHL1, GCFC2, GSR, GTF2H1, HIF1AN, HOXB9, IPO11, KLF9, LEFTY2, MCM4, MCM5, MSH6, MTM1, NFIX, NFYB, NOTCH4, NPPA, NUCKS1, PHTF1, PLN, PRIM1, PRIM2, PTK2B, PVR, RAB21, RAB23, RFC5, RGS5, SDCBP2, SLC22A15, SLC4A10, SORT1, SPA17, STOX1, TACR1, TAGLN2, TGFBR1, TRPV3, TYRP1, USP15, USP45, VPS13A, WT1 (PMID 17175027)
- APC, ATP2B2, CXXC1, DLK1, GBE1, NSF, PINK1, PRKN, TH, YWHAZ (PMID 27913844)
- MIR107, MIR139, MIR146B, MIR15A, MIR298, MIR29A, MIR328, MIR409, MIR433, MIR98 (PMID 28986288)
- IL1B, IL6 (PMID 27427241)
- SLC1A2, SLC1A3 (PMID 29778792)
- ACO2 (PMID 16625280)
- PDK4 (PMID 32870474)

Manganese chloride results in increased methylation of gene:
- APC, ATP2B2, CARD14, CASP3, CXXC1, DBH, DLK1, GBE1, GDNF, GRIK3, MAP3K7, MAPK8, MGMT, NGF, NGFR, NSF, PINK1, PRKN, SMAD7, TH, VGF (PMID 27913844)

Manganese chloride results in increased expression of protein:
- BCL2, SNCA (PMID 30578841)
- BECN1, SQSTM1 (PMID 30672645)
- HDAC3, HDAC4 (PMID 29155171)
- CD86 (PMID 15737199)
- DDIT3 (PMID 23764342)
- HIF1A (PMID 19263519)
- PTGS2 (PMID 17175027)
- SOD2 (PMID 10328827)

Manganese chloride results in increased activity of protein:
- MAPK1, MAPK3, MAPK8, MAPK9 (PMID 20152896)
- ATF2 (PMID 19084589)
- CASP3 (PMID 19815061)
- EGFR (PMID 2354210)
- METAP2 (PMID 12718546)
- NUDT9 (PMID 16860484)
- SOD2 (PMID 27701121)

Manganese chloride results in increased phosphorylation of protein:
- MAPK1, MAPK3, MAPK8, MAPK9 (PMID 19084589)
- ATF2 (PMID 20152896)
- EIF2S1 (PMID 23764342)
- MAPK14 (PMID 15737199)

Manganese chloride results in decreased expression of protein:
- SLC1A2, SLC1A3 (PMID 29778792)
- ACO2 (PMID 16625280)
- ACTB (PMID 20452446)
- HAT1 (PMID 29155171)
- TUBB3 (PMID 35063473)

Manganese chloride results in decreased methylation of gene:
- HRH1, IGF2, ITGB6, LYN, MAP2K3, MASP1 (PMID 27913844)

Manganese chloride results in decreased phosphorylation of protein:
- EIF4EBP1, MTOR, RPS6KB1 (PMID 30578841)

Manganese chloride results in decreased activity of protein:
- ACO2 (PMID 16625280)
- P4HTM (PMID 19263519)

Manganese chloride affects the expression of protein:
- BECN1, SQSTM1 (PMID 30578841)

Manganese chloride results in increased secretion of protein:
- IL6 (PMID 27427241)
- VEGFA (PMID 19263519)

Manganese chloride results in increased nitrosation of protein:
- BCL2 (PMID 28856835)

Manganese chloride results in increased cleavage of protein:
- CASP3 (PMID 18178165)

Manganese chloride affects the expression of mRNA:
- CXCL8 (PMID 27427241)

Manganese chloride results in decreased degradation of protein:
- HIF1A (PMID 19263519)

Manganese chloride results in decreased hydroxylation of protein:
- HIF1A (PMID 19074761)

Manganese chloride results in increased stability of protein:
- HIF1A (PMID 19074761)

Manganese chloride affects the folding of protein:
- SNCA (PMID 11553618)

Manganese chloride affects the methylation of gene:
- YWHAZ (PMID 27913844)

Interactions in context:
- [[sodium arsenite results in increased abundance of Arsenic] co-treated with [manganese chloride results in increased abundance of Manganese]] results in decreased expression of AAAS mRNA (PMID 39836092)
- [[sodium arsenite results in increased abundance of Arsenic] co-treated with [manganese chloride results in increased abundance of Manganese]] results in increased expression of AACS mRNA (PMID 39836092)
- [manganese chloride results in increased abundance of Manganese] which results in decreased expression of AAK1 mRNA (PMID 39836092)
- [[sodium arsenite results in increased abundance of Arsenic] co-treated with [manganese chloride results in increased abundance of Manganese]] results in increased expression of AASDHPPT mRNA (PMID 39836092)
- [manganese chloride results in increased abundance of Manganese] which results in increased expression of AATF mRNA (PMID 39836092)
- [[sodium arsenite results in increased abundance of Arsenic] co-treated with [manganese chloride results in increased abundance of Manganese]] results in increased expression of AATF mRNA (PMID 39836092)
- [[sodium arsenite results in increased abundance of Arsenic] co-treated with [manganese chloride results in increased abundance of Manganese]] results in decreased expression of ABCA2 mRNA (PMID 39836092)
- [[sodium arsenite results in increased abundance of Arsenic] co-treated with [manganese chloride results in increased abundance of Manganese]] results in decreased expression of ABCA5 mRNA (PMID 39836092)
- [[sodium arsenite results in increased abundance of Arsenic] co-treated with [manganese chloride results in increased abundance of Manganese]] results in decreased expression of ABCA7 mRNA (PMID 39836092)
- [[sodium arsenite results in increased abundance of Arsenic] co-treated with [manganese chloride results in increased abundance of Manganese]] results in increased expression of ABCB6 mRNA (PMID 39836092)
- [manganese chloride results in increased abundance of Manganese] which results in increased expression of ABCC8 protein (PMID 32659473)
- [[sodium arsenite results in increased abundance of Arsenic] co-treated with [manganese chloride results in increased abundance of Manganese]] results in decreased expression of ABCD4 mRNA (PMID 39836092)
- [[sodium arsenite results in increased abundance of Arsenic] co-treated with [manganese chloride results in increased abundance of Manganese]] results in increased expression of ABCE1 mRNA (PMID 39836092)
- [manganese chloride results in increased abundance of Manganese] which results in increased expression of ABHD16A mRNA (PMID 39836092)
- [[sodium arsenite results in increased abundance of Arsenic] co-treated with [manganese chloride results in increased abundance of Manganese]] results in increased expression of ABHD16A mRNA (PMID 39836092)
- [[sodium arsenite results in increased abundance of Arsenic] co-treated with [manganese chloride results in increased abundance of Manganese]] results in decreased expression of ABHD2 mRNA (PMID 39836092)
- [[sodium arsenite results in increased abundance of Arsenic] co-treated with [manganese chloride results in increased abundance of Manganese]] results in increased expression of ABHD4 mRNA (PMID 39836092)
- [[sodium arsenite results in increased abundance of Arsenic] co-treated with [manganese chloride results in increased abundance of Manganese]] results in increased expression of ABLIM1 mRNA (PMID 39836092)
- [[sodium arsenite results in increased abundance of Arsenic] co-treated with [manganese chloride results in increased abundance of Manganese]] results in decreased expression of ACACA mRNA (PMID 39836092)
- [manganese chloride results in increased abundance of Manganese] which results in decreased expression of ACAD11 mRNA (PMID 39836092)
- [manganese chloride results in increased abundance of Manganese] which results in decreased expression of ACAD8 mRNA (PMID 39836092)
- [[sodium arsenite results in increased abundance of Arsenic] co-treated with [manganese chloride results in increased abundance of Manganese]] results in decreased expression of ACAD8 mRNA (PMID 39836092)
- [[sodium arsenite results in increased abundance of Arsenic] co-treated with [manganese chloride results in increased abundance of Manganese]] results in decreased expression of ACAD9 mRNA (PMID 39836092)
- [manganese chloride results in increased abundance of Manganese] which results in increased expression of ACADM mRNA (PMID 39836092)
- [[sodium arsenite results in increased abundance of Arsenic] co-treated with [manganese chloride results in increased abundance of Manganese]] results in decreased expression of ACAP3 mRNA (PMID 39836092)
- [manganese chloride results in increased abundance of Manganese] which results in increased expression of ACBD3 mRNA (PMID 39836092)
- [[sodium arsenite results in increased abundance of Arsenic] co-treated with [manganese chloride results in increased abundance of Manganese]] results in increased expression of ACBD3 mRNA (PMID 39836092)
- [[sodium arsenite results in increased abundance of Arsenic] co-treated with [manganese chloride results in increased abundance of Manganese]] results in decreased expression of ACBD6 mRNA (PMID 39836092)
- [[sodium arsenite results in increased abundance of Arsenic] co-treated with [manganese chloride results in increased abundance of Manganese]] results in increased expression of ACER3 mRNA (PMID 39836092)
- ferric ammonium citrate inhibits the reaction [manganese chloride results in decreased activity of ACO2 protein] (PMID 16625280)
- [[sodium arsenite results in increased abundance of Arsenic] co-treated with [manganese chloride results in increased abundance of Manganese]] results in decreased expression of ACOT2 mRNA (PMID 39836092)
- [[sodium arsenite results in increased abundance of Arsenic] co-treated with [manganese chloride results in increased abundance of Manganese]] results in increased expression of ACOT7 mRNA (PMID 39836092)
- [[sodium arsenite results in increased abundance of Arsenic] co-treated with [manganese chloride results in increased abundance of Manganese]] results in increased expression of ACOX3 mRNA (PMID 39836092)
- [[sodium arsenite results in increased abundance of Arsenic] co-treated with [manganese chloride results in increased abundance of Manganese]] results in decreased expression of ACSF2 mRNA (PMID 39836092)
- [[sodium arsenite results in increased abundance of Arsenic] co-treated with [manganese chloride results in increased abundance of Manganese]] results in increased expression of ACSL4 mRNA (PMID 39836092)
- [[sodium arsenite results in increased abundance of Arsenic] co-treated with [manganese chloride results in increased abundance of Manganese]] results in increased expression of ACTR3 mRNA (PMID 39836092)
- [manganese chloride results in increased abundance of Manganese] which results in increased expression of ACTR6 mRNA (PMID 39836092)
- [[sodium arsenite results in increased abundance of Arsenic] co-treated with [manganese chloride results in increased abundance of Manganese]] results in increased expression of ACTR6 mRNA (PMID 39836092)
- [manganese chloride results in increased abundance of Manganese] which results in decreased expression of ACVR1 mRNA (PMID 39836092)
- [[sodium arsenite results in increased abundance of Arsenic] co-treated with [manganese chloride results in increased abundance of Manganese]] results in increased expression of ADAMTS1 mRNA (PMID 39836092)
- [[sodium arsenite results in increased abundance of Arsenic] co-treated with [manganese chloride results in increased abundance of Manganese]] results in increased expression of ADAMTS12 mRNA (PMID 39836092)
- [[sodium arsenite results in increased abundance of Arsenic] co-treated with [manganese chloride results in increased abundance of Manganese]] results in decreased expression of ADAMTS2 mRNA (PMID 39836092)
- [manganese chloride results in increased abundance of Manganese] which results in increased expression of ADAMTSL1 mRNA (PMID 39836092)
- [[sodium arsenite results in increased abundance of Arsenic] co-treated with [manganese chloride results in increased abundance of Manganese]] results in increased expression of ADAMTSL1 mRNA (PMID 39836092)
- [manganese chloride results in increased abundance of Manganese] which results in decreased expression of ADAMTSL5 mRNA (PMID 39836092)
- [[sodium arsenite results in increased abundance of Arsenic] co-treated with [manganese chloride results in increased abundance of Manganese]] results in decreased expression of ADAMTSL5 mRNA (PMID 39836092)
- [manganese chloride results in increased abundance of Manganese] which results in decreased expression of ADARB1 mRNA (PMID 39836092)
- [[sodium arsenite results in increased abundance of Arsenic] co-treated with [manganese chloride results in increased abundance of Manganese]] results in decreased expression of ADARB1 mRNA (PMID 39836092)
- [[sodium arsenite results in increased abundance of Arsenic] co-treated with [manganese chloride results in increased abundance of Manganese]] results in increased expression of ADCY3 mRNA (PMID 39836092)
- [[sodium arsenite results in increased abundance of Arsenic] co-treated with [manganese chloride results in increased abundance of Manganese]] results in decreased expression of ADD1 mRNA (PMID 39836092)
- [[sodium arsenite results in increased abundance of Arsenic] co-treated with [manganese chloride results in increased abundance of Manganese]] results in decreased expression of ADD3 mRNA (PMID 39836092)
- [[sodium arsenite results in increased abundance of Arsenic] co-treated with [manganese chloride results in increased abundance of Manganese]] results in decreased expression of ADGRA2 mRNA (PMID 39836092)
- [manganese chloride results in increased abundance of Manganese] which results in decreased expression of ADGRB1 mRNA (PMID 39836092)
- [manganese chloride results in increased abundance of Manganese] which results in increased expression of ADGRE5 mRNA (PMID 39836092)
- [[sodium arsenite results in increased abundance of Arsenic] co-treated with [manganese chloride results in increased abundance of Manganese]] results in increased expression of ADGRE5 mRNA (PMID 39836092)
- [[sodium arsenite results in increased abundance of Arsenic] co-treated with [manganese chloride results in increased abundance of Manganese]] results in decreased expression of ADGRG6 mRNA (PMID 39836092)
- [[sodium arsenite results in increased abundance of Arsenic] co-treated with [manganese chloride results in increased abundance of Manganese]] results in decreased expression of ADGRL1 mRNA (PMID 39836092)
- [manganese chloride results in increased abundance of Manganese] which results in decreased expression of ADGRL2 mRNA (PMID 39836092)
- [manganese chloride results in increased abundance of Manganese] which results in decreased expression of ADI1 mRNA (PMID 39836092)
- [manganese chloride results in increased abundance of Manganese] which results in increased expression of ADM mRNA (PMID 39836092)
- [[sodium arsenite results in increased abundance of Arsenic] co-treated with [manganese chloride results in increased abundance of Manganese]] results in increased expression of ADM mRNA (PMID 39836092)
- [manganese chloride results in increased abundance of Manganese] which results in decreased expression of ADNP mRNA (PMID 39836092)
- [[sodium arsenite results in increased abundance of Arsenic] co-treated with [manganese chloride results in increased abundance of Manganese]] results in increased expression of ADO mRNA (PMID 39836092)
- [[sodium arsenite results in increased abundance of Arsenic] co-treated with [manganese chloride results in increased abundance of Manganese]] results in decreased expression of ADORA1 mRNA (PMID 39836092)
- [manganese chloride results in increased abundance of Manganese] which results in increased expression of ADRA2C mRNA (PMID 39836092)
- [[sodium arsenite results in increased abundance of Arsenic] co-treated with [manganese chloride results in increased abundance of Manganese]] results in increased expression of ADRA2C mRNA (PMID 39836092)
- [manganese chloride results in increased abundance of Manganese] which results in increased expression of ADRM1 mRNA (PMID 39836092)
- [[sodium arsenite results in increased abundance of Arsenic] co-treated with [manganese chloride results in increased abundance of Manganese]] results in increased expression of ADRM1 mRNA (PMID 39836092)
- [[sodium arsenite results in increased abundance of Arsenic] co-treated with [manganese chloride results in increased abundance of Manganese]] results in increased expression of AEN mRNA (PMID 39836092)
- [manganese chloride results in increased abundance of Manganese] which results in decreased expression of AFDN mRNA (PMID 39836092)
- [manganese chloride results in increased abundance of Manganese] which results in increased expression of AFG2B mRNA (PMID 39836092)
- [[sodium arsenite results in increased abundance of Arsenic] co-treated with [manganese chloride results in increased abundance of Manganese]] results in increased expression of AFMID mRNA (PMID 39836092)
- [[sodium arsenite results in increased abundance of Arsenic] co-treated with [manganese chloride results in increased abundance of Manganese]] results in decreased expression of AGA mRNA (PMID 39836092)
- [[sodium arsenite results in increased abundance of Arsenic] co-treated with [manganese chloride results in increased abundance of Manganese]] results in decreased expression of AGAP1 mRNA (PMID 39836092)
- [[sodium arsenite results in increased abundance of Arsenic] co-treated with [manganese chloride results in increased abundance of Manganese]] results in decreased expression of AGAP3 mRNA (PMID 39836092)
- [[sodium arsenite results in increased abundance of Arsenic] co-treated with [manganese chloride results in increased abundance of Manganese]] results in decreased expression of AGRN mRNA (PMID 39836092)
- [[sodium arsenite results in increased abundance of Arsenic] co-treated with [manganese chloride results in increased abundance of Manganese]] results in increased expression of AHCYL2 mRNA (PMID 39836092)
- [manganese chloride results in increased abundance of Manganese] which results in decreased expression of AHI1 mRNA (PMID 39836092)
- [[sodium arsenite results in increased abundance of Arsenic] co-treated with [manganese chloride results in increased abundance of Manganese]] results in decreased expression of AHI1 mRNA (PMID 39836092)
- [[sodium arsenite results in increased abundance of Arsenic] co-treated with [manganese chloride results in increased abundance of Manganese]] results in decreased expression of AHNAK mRNA (PMID 39836092)
- [[sodium arsenite results in increased abundance of Arsenic] co-treated with [manganese chloride results in increased abundance of Manganese]] results in decreased expression of AHNAK2 mRNA (PMID 39836092)
- [[sodium arsenite results in increased abundance of Arsenic] co-treated with [manganese chloride results in increased abundance of Manganese]] results in increased expression of AHSA1 mRNA (PMID 39836092)
- [[sodium arsenite results in increased abundance of Arsenic] co-treated with [manganese chloride results in increased abundance of Manganese]] results in increased expression of AIFM2 mRNA (PMID 39836092)
- [[sodium arsenite results in increased abundance of Arsenic] co-treated with [manganese chloride results in increased abundance of Manganese]] results in increased expression of AIMP1 mRNA (PMID 39836092)
- [[sodium arsenite results in increased abundance of Arsenic] co-treated with [manganese chloride results in increased abundance of Manganese]] results in decreased expression of AJUBA mRNA (PMID 39836092)
- [[sodium arsenite results in increased abundance of Arsenic] co-treated with [manganese chloride results in increased abundance of Manganese]] results in decreased expression of AKAP5 mRNA (PMID 39836092)
- [[sodium arsenite results in increased abundance of Arsenic] co-treated with [manganese chloride results in increased abundance of Manganese]] results in increased expression of AKAP8L mRNA (PMID 39836092)
- [[sodium arsenite results in increased abundance of Arsenic] co-treated with [manganese chloride results in increased abundance of Manganese]] results in increased expression of AKIRIN2 mRNA (PMID 39836092)
- [manganese chloride results in increased abundance of Manganese] which results in decreased expression of AKR1A1 mRNA (PMID 39836092)
- [[sodium arsenite results in increased abundance of Arsenic] co-treated with [manganese chloride results in increased abundance of Manganese]] results in decreased expression of AKR1A1 mRNA (PMID 39836092)
- [[sodium arsenite results in increased abundance of Arsenic] co-treated with [manganese chloride results in increased abundance of Manganese]] results in increased expression of AKR1B1 mRNA (PMID 39836092)
- NTF3 protein inhibits the reaction [[manganese chloride results in increased abundance of Manganese] which results in decreased phosphorylation of AKT1 protein] (PMID 31676349)
- [[sodium arsenite results in increased abundance of Arsenic] co-treated with [manganese chloride results in increased abundance of Manganese]] results in decreased expression of AKT1 mRNA (PMID 39836092)
- [[sodium arsenite results in increased abundance of Arsenic] co-treated with [manganese chloride results in increased abundance of Manganese]] results in decreased expression of AKT3 mRNA (PMID 39836092)
- [manganese chloride results in increased abundance of Manganese] which results in increased expression of AKTIP mRNA (PMID 39836092)
- [[sodium arsenite results in increased abundance of Arsenic] co-treated with [manganese chloride results in increased abundance of Manganese]] results in increased expression of AKTIP mRNA (PMID 39836092)
- [[sodium arsenite results in increased abundance of Arsenic] co-treated with [manganese chloride results in increased abundance of Manganese]] results in increased expression of ALAS1 mRNA (PMID 39836092)
- [[sodium arsenite results in increased abundance of Arsenic] co-treated with [manganese chloride results in increased abundance of Manganese]] results in decreased expression of ALDH1A3 mRNA (PMID 39836092)
- [manganese chloride results in increased abundance of Manganese] which results in increased expression of ALDH1B1 mRNA (PMID 39836092)
- [[sodium arsenite results in increased abundance of Arsenic] co-treated with [manganese chloride results in increased abundance of Manganese]] results in decreased expression of ALDH3B1 mRNA (PMID 39836092)
- [[sodium arsenite results in increased abundance of Arsenic] co-treated with [manganese chloride results in increased abundance of Manganese]] results in decreased expression of ALDH5A1 mRNA (PMID 39836092)
- [[sodium arsenite results in increased abundance of Arsenic] co-treated with [manganese chloride results in increased abundance of Manganese]] results in decreased expression of ALDH7A1 mRNA (PMID 39836092)
- [[sodium arsenite results in increased abundance of Arsenic] co-treated with [manganese chloride results in increased abundance of Manganese]] results in increased expression of ALG10B mRNA (PMID 39836092)
- [manganese chloride results in increased abundance of Manganese] which results in increased expression of ALG14 mRNA (PMID 39836092)
- [[sodium arsenite results in increased abundance of Arsenic] co-treated with [manganese chloride results in increased abundance of Manganese]] results in increased expression of ALG1L2 mRNA (PMID 39836092)
- [[sodium arsenite results in increased abundance of Arsenic] co-treated with [manganese chloride results in increased abundance of Manganese]] results in increased expression of ALG2 mRNA (PMID 39836092)
- [manganese chloride results in increased abundance of Manganese] which results in increased expression of ALG3 mRNA (PMID 39836092)
- [[sodium arsenite results in increased abundance of Arsenic] co-treated with [manganese chloride results in increased abundance of Manganese]] results in increased expression of ALG3 mRNA (PMID 39836092)
- [manganese chloride results in increased abundance of Manganese] which results in decreased expression of ALMS1 mRNA (PMID 39836092)
- [[sodium arsenite results in increased abundance of Arsenic] co-treated with [manganese chloride results in increased abundance of Manganese]] results in decreased expression of ALMS1 mRNA (PMID 39836092)
- [manganese chloride results in increased abundance of Manganese] which results in decreased expression of ALPG mRNA (PMID 39836092)
- [[sodium arsenite results in increased abundance of Arsenic] co-treated with [manganese chloride results in increased abundance of Manganese]] results in decreased expression of ALPG mRNA (PMID 39836092)
- [manganese chloride results in increased abundance of Manganese] which results in increased expression of ALS2 mRNA (PMID 39836092)
- [[sodium arsenite results in increased abundance of Arsenic] co-treated with [manganese chloride results in increased abundance of Manganese]] results in decreased expression of AMACR mRNA (PMID 39836092)
- [[sodium arsenite results in increased abundance of Arsenic] co-treated with [manganese chloride results in increased abundance of Manganese]] results in increased expression of AMIGO2 mRNA (PMID 39836092)
- [[sodium arsenite results in increased abundance of Arsenic] co-treated with [manganese chloride results in increased abundance of Manganese]] results in increased expression of AMMECR1L mRNA (PMID 39836092)
- [manganese chloride results in increased abundance of Manganese] which results in decreased expression of AMOTL1 mRNA (PMID 39836092)
- [[sodium arsenite results in increased abundance of Arsenic] co-treated with [manganese chloride results in increased abundance of Manganese]] results in decreased expression of AMOTL1 mRNA (PMID 39836092)
- [[sodium arsenite results in increased abundance of Arsenic] co-treated with [manganese chloride results in increased abundance of Manganese]] results in decreased expression of ANAPC1 mRNA (PMID 39836092)
- [manganese chloride results in increased abundance of Manganese] which results in increased expression of ANAPC10 mRNA (PMID 39836092)
- [manganese chloride results in increased abundance of Manganese] which results in increased expression of ANAPC11 mRNA (PMID 39836092)
- [[sodium arsenite results in increased abundance of Arsenic] co-treated with [manganese chloride results in increased abundance of Manganese]] results in increased expression of ANAPC11 mRNA (PMID 39836092)
- [[sodium arsenite results in increased abundance of Arsenic] co-treated with [manganese chloride results in increased abundance of Manganese]] results in decreased expression of ANK1 mRNA (PMID 39836092)
- [manganese chloride results in increased abundance of Manganese] which results in decreased expression of ANKDD1A mRNA (PMID 39836092)
- [manganese chloride results in increased abundance of Manganese] which results in decreased expression of ANKIB1 mRNA (PMID 39836092)
- [[sodium arsenite results in increased abundance of Arsenic] co-treated with [manganese chloride results in increased abundance of Manganese]] results in increased expression of ANKLE2 mRNA (PMID 39836092)
- [[sodium arsenite results in increased abundance of Arsenic] co-treated with [manganese chloride results in increased abundance of Manganese]] results in decreased expression of ANKMY2 mRNA (PMID 39836092)
- [[sodium arsenite results in increased abundance of Arsenic] co-treated with [manganese chloride results in increased abundance of Manganese]] results in increased expression of ANKRD1 mRNA (PMID 39836092)
- [[sodium arsenite results in increased abundance of Arsenic] co-treated with [manganese chloride results in increased abundance of Manganese]] results in decreased expression of ANKRD10 mRNA (PMID 39836092)
- [manganese chloride results in increased abundance of Manganese] which results in increased expression of ANKRD13A mRNA (PMID 39836092)
- [[sodium arsenite results in increased abundance of Arsenic] co-treated with [manganese chloride results in increased abundance of Manganese]] results in increased expression of ANKRD13A mRNA (PMID 39836092)
- [[sodium arsenite results in increased abundance of Arsenic] co-treated with [manganese chloride results in increased abundance of Manganese]] results in decreased expression of ANKRD13B mRNA (PMID 39836092)
- [[sodium arsenite results in increased abundance of Arsenic] co-treated with [manganese chloride results in increased abundance of Manganese]] results in increased expression of ANKRD16 mRNA (PMID 39836092)
- [manganese chloride results in increased abundance of Manganese] which results in decreased expression of ANKRD18B mRNA (PMID 39836092)
- [[sodium arsenite results in increased abundance of Arsenic] co-treated with [manganese chloride results in increased abundance of Manganese]] results in decreased expression of ANKRD18B mRNA (PMID 39836092)
- [[sodium arsenite results in increased abundance of Arsenic] co-treated with [manganese chloride results in increased abundance of Manganese]] results in increased expression of ANKRD42 mRNA (PMID 39836092)
- [manganese chloride results in increased abundance of Manganese] which results in increased expression of ANKRD49 mRNA (PMID 39836092)
- [[sodium arsenite results in increased abundance of Arsenic] co-treated with [manganese chloride results in increased abundance of Manganese]] results in increased expression of ANKRD49 mRNA (PMID 39836092)
